# Probable D,D-dipeptide transport system permease protein ddpC (ddpC, b1485, UniProt P77463)

Organism: Escherichia coli K-12 MG1655
Location: Cell inner membrane; Multi-pass membrane protein
General function: Involved in transporter activity
Specific function: Part of the ABC transporter complex ddpABCDF, which is probably involved in D,D-dipeptide transport. Probably responsible for the translocation of the substrate across the membrane

## Metabolites
Adenosine triphosphate; ADP; D-Alanyl-D-alanine; Hydrogen ion; Phosphate; Water

## Gene Ontology
Component: cell part; membrane
Function: transporter activity
Process: establishment of localization; transport

## References
PMID 9097039, PMID 9278503, PMID 15919996, PMID 11867724, PMID 16738553, PMID 9751644, PMID 10500118